ADO (Homo sapiens): relations recorded in HumanCyc
Pathway Commons derived these pairs by rule from the database's reactions. Any PMIDs belong to those reactions, and may not test the pair.

ADO catalyses a step that follows the step catalysed by VNN1 [PMID 10567687, 17581819]; VNN2 [PMID 17581819]; VNN3P [PMID 17581819].